Fatty aldehyde dehydrogenase (ALDH3A2, UniProt P51648)

Organism: Homo sapiens
EC: 1.2.1.3

Reactions catalysed:
Pristanal + NAD + Water => Pristanic acid + NADH

Function:
Catalyzes the oxidation of long-chain aliphatic aldehydes to fatty acids. Active on a variety of saturated and unsaturated aliphatic aldehydes between 6 and 24 carbons in length. Responsible for conversion of the sphingosine 1-phosphate (S1P) degradation product hexadecenal to hexadecenoic acid.